Protein: Cd4 (CD4 antigen)
Species: Mus musculus
Database: PhosphoSitePlus regulatory sites
Protein type: Cell surface; Membrane protein, integral
UniProt: P06332

Modified sites with a known effect (1):
- S432 phosphorylation: QRQAARMsQIKRLLS | domain Tcell_CD4_C | function: intracellular localization | PMID 19050241
